E 3040
Mus musculus, Comparative Toxicogenomics Database, MeSH C095803

Interactions in context:
- ABCG2 protein affects the export of E 3040 analog (PMID 15598971)
